Organism: Homo sapiens

Regulation collected from pathway and interaction resources:
1. GATA1 (Erythroid transcription factor) induces transcription of [this gene product] [ENCODE-proximal, ExTRI, NTNU.Curated; PMID 1515647, 21220744]
2. ELF4 (ETS-related transcription factor Elf-4) induces transcription of [this gene product] [TRRUST, DoRothEA confidence D; PMID 15286431]
3. NFE2 (Transcription factor NF-E2 45 kDa subunit) induces transcription of [this gene product] [SIGNOR; PMID 16287851]
4. Binding partners, no direction known: HBA1 [HINT, HuRI; PMID 15449937]; [this gene product] [HINT, HPRD; PMID 12659864, 15449937]; HBQ1 [HuRI, IntAct; PMID 25416956, 32296183]; HBZ [HuRI, IntAct; PMID 25416956, 32296183]

Intercellular roles and location: intracellular

Target: HBD
Identifier: P02042
Protein name: Hemoglobin subunit delta